Polrmt (MGI:MGI:1915843)
Organism: Mus musculus
Type: Gene Ontology causal activity model

Other statements:
- Polrmt (located in mitochondrion (part of brain)) [high throughput direct assay: PMID 14651853]
- Polrmt (located in mitochondrion (part of liver)) [high throughput direct assay: PMID 14651853]
- Polrmt (located in mitochondrion (part of metanephros)) [high throughput direct assay: PMID 14651853]
- Polrmt (located in mitochondrion) [high throughput direct assay: PMID 18614015]